iturelix
Oryctolagus cuniculus, Comparative Toxicogenomics Database, MeSH C057022

Interactions in context:
- [iturelix results in decreased activity of GNRH1 protein] which results in decreased susceptibility to Buserelin (PMID 20880984)
